sorbitan monolaurate
Rattus norvegicus, Comparative Toxicogenomics Database, MeSH C014822

Sorbitan monolaurate affects the expression of mRNA:
- Hmox1 (PMID 22954530)
